gluconate permease (PA2322); also called gntU; gntT; gnuT

Organism: Pseudomonas aeruginosa PAO1
Location: Cytoplasmic Membrane
General function: transport, gluconate transport, gluconate transmembrane transport
Specific function: gluconate transmembrane transporter activity